RPS21A (SGD:S000001765)
GO-CAM causal activity model. Organism: Saccharomyces cerevisiae S288C.

Annotated activities:
- RPS21A acts in endonucleolytic cleavage in ITS1 to separate SSU-rRNA from 5.8S rRNA and LSU-rRNA from tricistronic rRNA transcript (SSU-rRNA, 5.8S rRNA, LSU-rRNA) [mutant phenotype: PMID 14627813]
- RPS21A acts in endonucleolytic cleavage to generate mature 3'-end of SSU-rRNA from (SSU-rRNA, 5.8S rRNA, LSU-rRNA) [mutant phenotype: PMID 14627813]
- RPS21A has structural constituent of ribosome [direct assay: PMID 3533916]
Other statements:
- RPS21A (part of cytosolic small ribosomal subunit) [direct assay: PMID 3533916]